L-proline biosynthesis in Leptospira interrogans serogroup Icterohaemorrhagiae serovar Lai (strain 56601)

Class: Amino-acid biosynthesis

Sub-pathway: L-glutamate 5-semialdehyde from L-glutamate
Step 1 of 2: Glutamate 5-kinase, gene proB (LA_0853), UniProt P94871, EC 2.7.2.11
  L-glutamate + ATP = L-glutamyl 5-phosphate + ADP [RHEA:14877]
  Location: Cytoplasm
  Evidence for the pathway: by sequence model
Step 2 of 2: Gamma-glutamyl phosphate reductase, gene proA (LA_0854), UniProt P94872, EC 1.2.1.41
  L-glutamate 5-semialdehyde + phosphate + NADP(+) = L-glutamyl 5-phosphate + NADPH + H(+) [RHEA:19541]
  Location: Cytoplasm
  Evidence for the pathway: by sequence model
